Operon: add
Species: Escherichia coli K-12 MG1655
Database: RegulonDB 14.5
Location: 1702233-1703234, forward strand
Promoter sequences: the transcription start is the capital letter

Genes in order:
1. add (b1623): adenosine deaminase

Transcription units:
- add, from promoter addp6 (sigma70), start -31 from add, sequence aacgtaaaaaatcgttgcgcaatcgtggatttttaccctgctttgtttttataatggtgcGcacttttatatccagaaaaa; activated by RbsR-D-ribose. Weak evidence, PMID 23651393.
